# YhdI/YdeL regulon

Organism: Staphylococcus saprophyticus subsp. saprophyticus ATCC 15305
Source: RegPrecise 3
Regulator type: Transcription factor
Size: 1 genes in 1 operons
Method: comparative genomics reconstruction; positions are relative to the first gene's start codon

Regulated operons:
- COG2962. Site: TCTGGCCC-(16)-ACTGGCAC-(8)-GAGTCAGA at -121 (score 14.7). Genes: COG2962 (SSP1622): Permease of the drug/metabolite transporter (DMT) superfamily.

Biological process: Metabolite transport
Regulator family: GntR/MocR
Regulator locus tag: SSP1621
Regulog: YhdI/YdeL - Staphylococcaceae
